Reaction: (2E,6E)-farnesyl-diphosphate diphosphate-lyase [(Z)-gamma-bisabolene-forming]
KEGG reaction R09620

[Equation]
trans,trans-Farnesyl diphosphate <=> gamma-Bisabolene + Diphosphate

[Compounds]
* Diphosphate (C00013, H4P2O7)
* trans,trans-Farnesyl diphosphate (C00448, C15H28O7P2)
* gamma-Bisabolene (C16814, C15H24)

[Substrate-product pairs]
* trans,trans-Farnesyl diphosphate / gamma-Bisabolene (RC02777)

[Pathways]
* Sesquiterpenoid and triterpenoid biosynthesis (map00909)

[Enzymes]
* (Z)-gamma-bisabolene synthase (EC 4.2.3.40)

[Orthologs]
* (Z)-gamma-bisabolene synthase (TPS12_13, K15795): Arabidopsis TPS12, TPS13

[Cross-references]
* RHEA: 26084
